Pathway figure: Immunity in Drosophila melanogaster — from microbial recognition to whole- organism physiology
Paper: Immunity in Drosophila melanogaster — from microbial recognition to whole- organism physiology. Nicolas Buchon, et al. Nat Rev Immunol. 2014 Dec;14(12):796-810. PMC6190593, Figure 4
Automatic matches of the figure's words to Drosophila melanogaster gene names (unchecked): imd, pirk, Nox, Duox, ras, cue

Caption: The digestive tract of Drosophila melanogaster is highly regionalized, and is composed of the ectodermal foregut, the endodermal midgut and the ectodermal hindgut. The midgut is the primary site of digestion and absorption, and is protected by a chitinous membrane known as the peritrophic matrix. The midgut is subdivided into domains that have distinct physiological properties. The gut immune response is highly regionalized; the Toll pathway is active only in the foregut and hindgut, whereas the immune deficiency (Imd) pathway mostly regulates the immune response in the midgut. In response to Imd activation, different regions of the gut express different antimicrobial peptides (AMPs); this regional regulation depends on local, developmentally programmed cues (such as local expression of the transcription factor Caudal). The recognition of extracellular and intracellular bacterial components takes place in different gut regions; immune recognition in the midgut occurs by either membrane‑bound peptidoglycan recognition protein LC (PGRP‑LC) in the anterior midgut or by intracellular PGRP‑LE in the middle and posterior midgut. The gut epithelium also produces reactive oxygen species (ROS) in response to both the natural microbiota and more virulent microorganisms by activating the NADPH oxidases dual oxidase (Duox) and Nox. Together with toxins, such as pore‑forming toxins (PFTs), excessive gut immune responses can cause tissue damage and enterocyte delamination, which is rapidly repaired through the proliferation and differentiation of intestinal stem cells. To decrease damage and maintain tissue homeostasis, negative regulators of the Imd pathway, such as poor Imd response upon knock‑in (Pirk) and the amidases PGRP‑LB and PGRP‑SC, prevent excessive activation of the immune response. Sensing of viral infection leads to the induction of antiviral extracellular signal‑regulated kinase (ERK) activation via a RAS mitogen‑activated protein kinase (MAPK) pathway in the gut epithelium.
